L-serine biosynthesis
Source: HumanCyc, through Pathway Commons. Organism: Homo sapiens.
The pairs below are inferred automatically from reactions and complexes. Any citations are for those, not for the pair itself.

Relations between its molecules:
PHGDH catalyses a step that precedes the step catalysed by PSAT1 [PMID 10713460, 11751922, 12633500, 19235232].
PSAT1 catalyses a step that precedes the step catalysed by PSPH [PMID 9188776, 9573387, 12213811, 12633500]; VPS29 [PMID 12633500, 16737443].
Each of 3-phosphonatooxypyruvate(3-), L-glutamate(1-) is consumed under control of PSAT1 [PMID 12633500].
O-phosphonato-L-serine(2-) is consumed under control of PSPH [PMID 9188776, 12213811]; VPS29 [PMID 16737443].
3-phosphonato-D-glycerate(3-) is consumed under control of PHGDH [PMID 10713460, 11751922, 19235232].
3-phosphonatooxypyruvate(3-) is used to produce 2-oxoglutarate(2-) [PMID 12633500]; O-phosphonato-L-serine(2-).
L-glutamate(1-) is used to produce 2-oxoglutarate(2-) [PMID 429360, 454616, 754189, 1737786, 1931970, 1973834 and 43 more]; O-phosphonato-L-serine(2-).
O-phosphonato-L-serine(2-) is used to produce L-serine zwitterion.
3-phosphonato-D-glycerate(3-) is used to produce 3-phosphonatooxypyruvate(3-) [PMID 10713460].
PHGDH controls production of 3-phosphonatooxypyruvate(3-) [PMID 10713460, 11751922].
PSAT1 controls production of 2-oxoglutarate(2-), O-phosphonato-L-serine(2-) [PMID 12633500].
PSPH controls production of L-serine zwitterion [PMID 9188776, 12213811].
VPS29 controls production of L-serine zwitterion [PMID 16737443].
3-phosphonatooxypyruvate(3-) reacts with L-glutamate(1-) [PMID 12633500].

Genes (4): PHGDH, PSAT1, PSPH, VPS29
Small molecules (6): 2-oxoglutarate(2-); 3-phosphonato-D-glycerate(3-); 3-phosphonatooxypyruvate(3-); L-glutamate(1-); L-serine zwitterion; O-phosphonato-L-serine(2-)